Tetrahydrofolate interconversion in Polaromonas sp. (strain JS666 / ATCC BAA-500)

Class: One-carbon metabolism

Member: Bifunctional protein FolD, gene folD (Bpro_2675), UniProt Q12A51, EC 1.5.1.5, 3.5.4.9
  (6R)-5,10-methylene-5,6,7,8-tetrahydrofolate + NADP(+) = (6R)-5,10-methenyltetrahydrofolate + NADPH [RHEA:22812]
  (6R)-5,10-methenyltetrahydrofolate + H2O = (6R)-10-formyltetrahydrofolate + H(+) [RHEA:23700]
  Evidence for the pathway: by sequence model
Member: Serine hydroxymethyltransferase, gene glyA (Bpro_2874), UniProt Q129K3, EC 2.1.2.1
  (6R)-5,10-methylene-5,6,7,8-tetrahydrofolate + glycine + H2O = (6S)-5,6,7,8-tetrahydrofolate + L-serine [RHEA:15481]
  Cofactors: pyridoxal 5'-phosphate
  Location: Cytoplasm
  Function: Catalyzes the reversible interconversion of serine and glycine with tetrahydrofolate (THF) serving as the one-carbon carrier. This reaction serves as the major source of one-carbon groups required for the biosynthesis of purines, thymidylate, methionine, and other important biomolecules. Also exhibits THF-independent aldolase activity toward beta-hydroxyamino acids, producing glycine and aldehydes, via a retro-aldol mechanism.
  Evidence for the pathway: by sequence model
